One subsystem of Larocque2014 - Metabolic reconstruction of Clostridium difficile pathogenic strain 630 (iMLTC806cdf) (BioModels MODEL1409240004), a genome-scale metabolic model of Clostridioides difficile 630: 10 reactions.

reaction | equation | compartment | EC | gene rule | PMID
UTP-glucose-1-phosphate uridylyltransferase | UTP + alpha-D-glucose 1-phosphate ⇌ diphosphate + UDP-D-glucose | cytosol | 2.7.7.9 | - | -
ribitol-5-phosphate 2-dehydrogenase | NADP+ + D-ribitol 5-phosphate ⇌ H+ + NADPH + D-ribulose-5-phosphate | cytosol | 1.1.1.137 | - | -
D-ribitol-5-phosphate:NAD+ 2-oxidoreductase | NAD+ + D-ribitol 5-phosphate ⇌ NADH + H+ + D-ribulose-5-phosphate | cytosol | 1.1.1.137 | - | -
L-arabinose isomerase | L-arabinose → L-ribulose | cytosol | 5.3.1.4 | - | -
ribulokinase | ATP + L-ribulose → ADP + L-ribulose-5-phosphate | cytosol | 2.7.1.16 | - | -
L-ribulose-5-phosphate 4-epimerase | L-ribulose-5-phosphate → D-xylulose-5-phosphate | cytosol | 5.1.3.4 | - | -
D-altronate:NAD+ 3-oxidoreductase | NAD+ + D-altronate ⇌ NADH + H+ + D-Tagaturonate | cytosol | 1.1.1.58 | - | -
D-altronate hydro-lyase (2-dehydro-3-deoxy-D-gluconate-forming) | D-altronate → H2O + 2-dehydro-3-deoxy-D-gluconate | cytosol | 4.2.1.7 | - | -
D-xylose aldose-ketose-isomerase | D-xylose ⇌ D-xylulose | cytosol | 5.3.1.5 | - | -
xylulokinase | ATP + D-xylulose → ADP + D-xylulose-5-phosphate | cytosol | 2.7.1.17 | - | -

Subsystem: Pentose and glucuronate interconversions